protectin D1
organism not stated, Comparative Toxicogenomics Database, MeSH C487679

Protectin D1 results in decreased expression of protein:
- BAD, BAX (PMID 16077186)

Protectin D1 results in increased expression of protein:
- BCL2, BCL2L1 (PMID 16077186)
